# membrane fusion protein, multidrug efflux system
KEGG ortholog K18145
Symbol: adeA

[Pathways]
- beta-Lactam resistance (map01501)

[Modules]
- Multidrug resistance, efflux pump AdeABC (M00649)

[Functional classification]
- KEGG Orthology (KO) > Brite Hierarchies > Protein families: signaling and cellular processes > Transporters
- KEGG Orthology (KO) > Brite Hierarchies > Protein families: signaling and cellular processes > Antimicrobial resistance genes
- Transporters > Other transporters > Accessory factors involved in transport
- Antimicrobial resistance genes > Gene sets > Multipdrug resistance modules > Multidrug resistance, efflux pump AdeABC

[Cross-references]
- COG: COG0845
- TC: 8.A.1 2.A.6.2.40

[References]
- Wieczorek P et al. Multidrug resistant Acinetobacter baumannii--the role of AdeABC (RND family) efflux pump in resistance to antibiotics. Folia Histochem Cytobiol 46:257-67 (2008) doi:10.2478/v10042-008-0056-x
